A compound

## Properties
  Formula: C19H39N5O7
  Exact mass: 449.2849
  Mol weight: 449.54

## Reactions
  Acetyl-CoA + this compound <=> CoA + N2'-Acetylgentamicin C1a (R03056, EC 2.3.1.59)
  Antibiotic JI-20A <=> this compound (R11302)

## Pathways
  Neomycin, kanamycin and gentamicin biosynthesis (map00524)
  Biosynthesis of secondary metabolites (map01110)

## Classification
  Secondary metabolites in pathway maps [br08011.html] > Biosynthetic pathways and modules of secondary metabolites

The compound described above: Gentamicin C1a
KEGG compound C00908

## Comment
  Component of Gentamicin C 

## Cross-references
  CAS: 26098-04-4
  PubChem: 4163
  ChEBI: 27784
  PDB-CCD: LLL[PDBj]
  J-GLOBAL: J17.060G
